MNXR103021: Phospholipase A2 (18:1(9Z)/18:2(9Z,12Z))

Reaction: (9Z,12Z)-octadecadienoate (MNXM1108069) + 1-Acyl-sn-glycero-3-phosphoethanolamine (18:1(9Z)) (MNXM145880) = Phosphatidylethanolamine (18:1(9Z)/18:2(9Z,12Z)) (MNXM146447) + H2O (WATER)
Not balanced or not checked.
Compounds:
- (9Z,12Z)-octadecadienoate (MNXM1108069; chebi:30245), C18H31O2, charge -1, SMILES CCCCC/C=C\C/C=C\CCCCCCCC(=O)[O-]
- 1-Acyl-sn-glycero-3-phosphoethanolamine (18:1(9Z)) (MNXM145880; biggM:1agpe1819Z)
- Phosphatidylethanolamine (18:1(9Z)/18:2(9Z,12Z)) (MNXM146447; biggM:pe1819Z1829Z12Z)
- H2O (WATER; mnx:WATER), H2O, charge 0, SMILES [H]O[H]

The same reaction in each source database:
- BiGG PLPSA21819Z1829Z12Z (Phospholipase A2 (18:1(9Z)/18:2(9Z,12Z))): H+ + Linoleic acid (all cis C18:2) n-6 + 1-Acyl-sn-glycero-3-phosphoethanolamine (18:1(9Z)) = H2O H2O + Phosphatidylethanolamine (18:1(9Z)/18:2(9Z,12Z))
